Thioguanine Action Pathway
Source: PathBank, through Pathway Commons. Organism: Homo sapiens.
The pairs below are inferred automatically from reactions and complexes. Any citations are for those, not for the pair itself.

Binary relations derived from the pathway's reactions:
- ADCY2 changes the state of PRKAR1A, PRKAR1B, PRKAR2A, PRKAR2B [PMID 1677768, 2001286, 2114169, 3104109, 6328915, 7589461 and 23 more].
- GNAS changes the state of PRKAR1A, PRKAR1B [PMID 1677768, 2001286, 2114169, 3104109, 6328915, 7589461 and 26 more]; PRKAR2A, PRKAR2B [PMID 1677768, 2001286, 2114169, 3104109, 6328915, 7589461 and 23 more].
- ADA catalyses a step that precedes the step catalysed by AMPD1, GMPS, NT5C2; GMPR [PMID 6947796, 12381379]; PNP [PMID 114517, 1384322, 2104852, 3029074, 3182793, 6087295 and 7 more].
- Each of ADCY2, GNAS catalyses a step that precedes the step catalysed by PDE4D [PMID 1677768, 2001286, 2114169, 3104109, 6328915, 7589461 and 28 more].
- ADSL catalyses a step that precedes the step catalysed by ADSS1, ADSS2, APRT, PAICS, PRPS1L1; AK1 [PMID 1302001, 2004782, 16973378]; AMPD1 [PMID 1302001, 1400401, 1429593, 2004782, 2345176, 8366112 and 3 more]; ATIC [PMID 1302001, 2004782, 8366112, 8567683, 9378707, 10958654 and 5 more].
- ADSS1 catalyses a step that precedes the step catalysed by ADSL [PMID 1592113, 8366112, 10958654, 15786719, 16973378]; AMPD1, ATIC, GMPR, HPRT1, IMPDH1, NT5C2, PAICS.
- ADSS2 catalyses a step that precedes the step catalysed by ADSL [PMID 1302001, 1592113, 2004782, 2004783, 8366112, 10958654 and 2 more]; AMPD1, ATIC, GMPR, HPRT1, IMPDH1, NT5C2, PAICS.
- AK1 catalyses a step that precedes the step catalysed by GUK1, NME6; NT5C2 [PMID 11133996].
- AMPD1 catalyses a step that precedes the step catalysed by ADA, ADSL, AK1, APRT, GMPR, GMPS, HPRT1, PRPS1L1; ADSS1 [PMID 1429593, 1592113, 9857047, 15786719]; ADSS2 [PMID 1400401, 1429593, 1592113, 2004783, 2345176, 9857047 and 1 more]; ATIC [PMID 1400401, 2345176, 9378707, 11948179, 14966129]; IMPDH1 [PMID 1400401, 1429593, 2345176, 2902093, 7763314, 7903306 and 2 more]; NT5C2 [PMID 1383219, 1400401, 1429593, 2159925, 2345176, 2549385 and 7 more].
- APRT catalyses a step that precedes the step catalysed by ADSL, ATIC, GDA, GMPR, GUK1, HPRT1, PNP, PPAT, PRPS1L1; AK1 [PMID 7056730, 14674717, 15196008]; AMPD1 [PMID 457664, 1400401, 1429593, 2345176, 7056730, 9857047 and 3 more]; NT5C2 [PMID 7056730, 11133996, 14674717, 15196008].
- ATIC catalyses a step that precedes the step catalysed by ADSL, AMPD1, APRT, GART, HPRT1; ADSS1 [PMID 1592113, 8567683, 11096114, 11948179, 15786719, 18388293]; ADSS2 [PMID 1592113, 2004783, 8567683, 9378707, 11096114, 11948179 and 3 more]; GMPR [PMID 11948179]; IMPDH1 [PMID 2902093, 7763314, 7903306, 8567683, 9378707, 11096114 and 4 more]; NT5C2 [PMID 1383219, 2159925, 2549385, 2848805, 8567683, 9378707 and 9 more].
- ENTPD8 catalyses a step that precedes the step catalysed by ADSS1, ADSS2, AMPD1, ATIC, GMPR, HPRT1, IMPDH1, NT5C2.
- GART catalyses a step that precedes the step catalysed by ATIC; PFAS [PMID 2147474, 8110788, 11381136, 12450384, 18388293].
- GDA catalyses a step that precedes the step catalysed by ADA, AMPD1, GMPS, HPRT1; GMPR [PMID 2372926, 3966794, 10075721, 20023034]; PNP [PMID 6087295, 9305963, 10075721].
- GMPR catalyses a step that precedes the step catalysed by ADA, AMPD1, APRT, GMPS, HPRT1; ADSS1 [PMID 218932, 1592113, 12009299, 15786719, 16359702]; ADSS2 [PMID 218932, 1592113, 8188226, 12009299, 15786719, 16359702]; ATIC [PMID 8188226, 9378707, 11948179, 12009299, 14966129]; GUK1 [PMID 8663313]; IMPDH1 [PMID 218932, 7903306, 8188226, 12009299, 16359702, 16464785]; NT5C2 [PMID 218932, 1383219, 2159925, 2549385, 2848805, 8188226 and 7 more].
- GMPS catalyses a step that precedes the step catalysed by ADSL, APRT, HPRT1, PPAT, PRPS1L1, TPMT; AK1 [PMID 8089153]; AMPD1 [PMID 1400401, 1429593, 2345176, 7706277, 8089153, 9857047 and 1 more]; GMPR [PMID 218932, 7706277, 8089153, 8188226, 12009299, 16359702]; GUK1 [PMID 197968, 211390, 8089153, 8663313, 17277075, 23816837]; NT5C2 [PMID 8089153, 8450671, 10766785, 11133996].
- Each of GUCY1A2, GUCY1B1 catalyses a step that precedes the step catalysed by PDE10A [PMID 1352257, 1356371, 7601467, 7761400, 7777544, 7954658 and 31 more].
- GUK1 catalyses a step that precedes the step catalysed by APRT, HPRT1; GMPR [PMID 8188226, 12009299]; NME6 [PMID 8663313]; NT5C2 [PMID 8450671, 10899995].
- HPRT1 catalyses a step that precedes the step catalysed by ADSS1 [PMID 6093778, 9132023, 15786719]; ADSS2 [PMID 1592113, 2004783, 3008106, 6093778, 6853490, 9132023]; AMPD1, APRT, GDA, GMPS, PNP, PPAT, PRPS1L1; ATIC [PMID 3008106, 6853490, 9378707, 11948179, 14966129]; GMPR [PMID 3008106, 6093778, 6853490, 8188226, 9132023, 12009299]; GUK1 [PMID 3008106, 6853490, 8663313, 9132023]; IMPDH1 [PMID 942489, 2902093, 3008106, 5767308, 6093778, 6853490 and 3 more]; NT5C2 [PMID 3008106, 6093778, 6853490, 8450671, 9132023, 10766785 and 1 more]; TPMT [PMID 657528, 5767308, 7682415, 9132023, 23811272].
- IMPDH1 catalyses a step that precedes the step catalysed by GMPS [PMID 942489, 2902093, 7706277, 7763314, 7903306, 8089153 and 2 more]; HPRT1; NT5C2 [PMID 2848805, 2902093, 7763314, 15699053, 16464785].
- ITPA catalyses a step that precedes the step catalysed by ADSS1, ADSS2 [PMID 1592113, 11278832, 15786719, 20081199]; AMPD1, APRT, GMPR, GUK1, HPRT1; ATIC [PMID 9378707, 11278832, 11948179, 14966129]; IMPDH1 [PMID 7903306, 11278832, 16464785, 20081199]; NT5C2 [PMID 1383219, 2159925, 2549385, 2848805, 11133996, 11278832 and 8 more].
- NME6 catalyses a step that precedes the step catalysed by ADCY2, AK1, GNAS, GUK1, PRPS1L1; ENTPD8 [PMID 31912, 237878, 1968061, 3511062, 4380255, 8981046 and 3 more]; GUCY1A2, GUCY1B1 [PMID 1352257, 7601467, 7761400, 7777544, 7954658, 8838319 and 8 more]; ITPA [PMID 7050910, 10727395, 11278832].
- NT5C2 catalyses a step that precedes the step catalysed by ADA [PMID 280136, 2159925, 6947796, 8450671, 11133996, 12381379 and 2 more]; AK1, GUK1; PNP [PMID 114517, 2159925, 2737800, 2848805, 6087295, 8450671 and 8 more].
- NUDT2 catalyses a step that precedes the step catalysed by APRT, GMPR, HPRT1; GUK1 [PMID 8663313]; NT5C2 [PMID 7767787, 9479504, 10766785, 11133996].
- NUDT5 catalyses a step that precedes the step catalysed by ADSL, APRT; AK1 [PMID 10567213, 10722730, 12717453]; AMPD1 [PMID 1400401, 1429593, 2345176, 9857047, 10567213, 10722730 and 5 more]; PRPS1L1 [PMID 4328836, 17052728, 18462755, 21389046, 25692488, 27257257].
- PAICS catalyses a step that precedes the step catalysed by ADSL [PMID 1302001, 2004782, 2183217, 2253271, 8366112, 10958654 and 3 more]; ADSS1; ADSS2 [PMID 1592113].
- PDE10A catalyses a step that precedes the step catalysed by APRT, HPRT1; GMPR [PMID 218932, 8188226, 8557689, 8786098, 8884271, 9210593 and 16 more]; GUK1 [PMID 8663313, 8786098, 8884271, 9210593, 9419816, 9624146 and 11 more]; NT5C2 [PMID 8450671, 8786098, 8884271, 9210593, 9419816, 9624146 and 21 more].
- PDE4D catalyses a step that precedes the step catalysed by ADSL, APRT, PRPS1L1; AK1 [PMID 8884271, 9210593, 9419816, 10725373, 10872825, 10906126 and 13 more]; AMPD1 [PMID 1400401, 1429593, 2345176, 8562305, 8884271, 9102399 and 26 more].
- PFAS catalyses a step that precedes the step catalysed by PPAT.
- PNP catalyses a step that precedes the step catalysed by ADA [PMID 6087295, 9305963, 12381379, 15016824]; APRT [PMID 6087295, 9305963, 14674717, 15196008]; GDA [PMID 114517, 2104852, 2372926, 3029074, 3966794, 6087295 and 5 more]; HPRT1 [PMID 114517, 3008106, 6087295, 6093778, 6853490, 9132023 and 3 more]; NT5C2.
- PPAT catalyses a step that precedes the step catalysed by APRT, GMPS, HPRT1, PFAS, PRPS1L1; GART [PMID 762062, 2147474, 2183217, 4348202, 4726295, 8106516 and 3 more].
- PRPS1L1 catalyses a step that precedes the step catalysed by ADCY2, ADSL, AK1, GNAS; AMPD1 [PMID 1429593, 4328836, 9857047]; APRT [PMID 457664, 865583, 1746557, 3343350, 4328836, 7056730 and 3 more]; HPRT1 [PMID 1282899, 2738157, 4328836, 5767308, 6093778, 6300847 and 3 more]; PPAT [PMID 762062, 4328836, 4348202, 4726295, 8106516, 8380692 and 1 more].
- TPMT catalyses a step that precedes the step catalysed by ADK.
- 5'-Phosphoribosyl-N-formylglycinamide is consumed under control of PFAS.
- water is consumed under control of ATAD1, ENTPD8; ENTPD5 [PMID 8955160, 9676430]; ITPA [PMID 10727395].
- Each of S-adenosyl-L-methionine, 6-Thioguanosine monophosphate is consumed under control of TPMT.
- ATP is consumed under control of ADCY2 [PMID 7814360, 12834807, 14734786]; ATAD1, GNAS, NME6, PRPS1L1.
- Each of glycine, N(1)-(5-phospho-D-ribosyl)glycinamide, 2-formamido-N(1)-(5-phospho-D-ribosyl)acetamidine is consumed under control of GART.
- 10-formyltetrahydrofolic acid is consumed under control of ATIC, GART.
- 5'-xanthylic acid is consumed under control of GMPS, HPRT1, NT5C2.
- P(1),P(4)-bis(5'-guanosyl) tetraphosphate is consumed under control of NUDT2 [PMID 7487923, 15596429].
- N(6)-(1,2-dicarboxyethyl)-AMP is consumed under control of ADSL, ADSS1, ADSS2.
- GTP is consumed under control of ENTPD8, GUCY1A2, ITPA, NME6; GUCY1B1 [PMID 22171090].
- L-glutamic acid is consumed under control of PPAT.
- adenosine 5'-monophosphate is consumed under control of ADSL, AK1, APRT, ENTPD5, PRPS1L1; AMPD1 [PMID 1400401, 2345176].
- ITP is consumed under control of ENTPD8, ITPA, NME6.
- ammonia is consumed under control of ADA, AMPD1, GMPR, GMPS.
- dADP is consumed under control of AK1, ENTPD5, NME6, RRM1, RRM2.
- 2'-deoxyguanosine 5'-monophosphate is consumed under control of DGUOK, GUK1, NT5C2.
- guanine is consumed under control of APRT; GDA [PMID 2372926, 3966794, 10075721, 19470646]; HPRT1 [PMID 1282899, 2738157, 3008106, 6300847, 6853490, 9132023 and 2 more]; PNP [PMID 6087295, 9305963].
- dATP is consumed under control of NME6.
- Each of alpha-D-ribose 1-phosphate, 2-deoxy-D-ribofuranose 1-phosphate is consumed under control of PNP.
- adenosine is consumed under control of ADA [PMID 2166947, 2783588, 3182793, 6947796, 12381379, 15016824 and 2 more]; PNP [PMID 6087295, 9305963].
- adenine is consumed under control of APRT [PMID 457664, 865583, 1746557, 3343350, 7056730, 7915931 and 4 more]; PNP [PMID 6087295, 9305963].
- guanosine is consumed under control of PNP [PMID 114517, 1384322, 2104852, 3029074, 6087295, 6771276 and 1 more].
- ADP is consumed under control of ENTPD5 [PMID 8955160, 9676430]; GUK1, NME6.
- ADP-D-ribose is consumed under control of NUDT5.
- L-aspartic acid is consumed under control of ADSS1, ADSS2, PAICS.
- 5-O-phosphono-alpha-D-ribofuranosyl diphosphate is consumed under control of APRT, HPRT1, PPAT, PRPS1L1.
- Thioxanthine monophosphate is consumed under control of GMPS.
- 2'-deoxyguanosine is consumed under control of DGUOK [PMID 2845866, 6295492, 8692979, 11427893]; NT5C2; PNP [PMID 1384322, 2104852, 3029074, 6087295, 6771276, 9305963 and 1 more].
- IMP is consumed under control of ADSS1, ADSS2, AMPD1, ATIC, GMPR, HPRT1, IMPDH1, NT5C2.
- 2'-deoxyadenosine is consumed under control of ADA [PMID 2166947, 2783588, 3182793, 6947796, 12381379, 15016824]; NT5C2; PNP [PMID 6087295, 9305963].
- guanosine 5'-monophosphate is consumed under control of APRT, GMPR, GUK1, HPRT1, NT5C2.
- hypoxanthine is consumed under control of HPRT1 [PMID 1282899, 2738157, 3008106, 6093778, 6300847, 6853490 and 3 more]; PNP [PMID 6087295, 9305963, 14706628]; XDH [PMID 2610112, 7929072, 8670112, 17301077, 18538891, 18538892 and 1 more].
- 3',5'-cyclic AMP is consumed under control of PDE4D.
- GDP is consumed under control of ENTPD5, GUK1, NME6.
- inosine is consumed under control of PNP [PMID 114517, 1384322, 2104852, 3029074, 6087295, 6771276 and 2 more].
- 9H-xanthine is consumed under control of HPRT1; PNP [PMID 6087295, 9305963]; XDH [PMID 6094556, 8670112, 12637268, 17301077, 23203137].
- 2'-deoxyadenosine 5'-monophosphate is consumed under control of AK1, NT5C2.
- IDP is consumed under control of ENTPD8, NME6.
- fumaric acid is consumed under control of ADSL.
- L-glutamine is consumed under control of GMPS, PFAS; PPAT [PMID 8106516, 8380692, 9108165].
- xanthosine is consumed under control of PNP [PMID 6087295, 9305963, 12180982].
- SAICAR is consumed under control of ADSL, PAICS.
- phosphate(3-) is consumed under control of ENTPD5.
- Each of 5-formamido-1-(5-phospho-D-ribosyl)imidazole-4-carboxamide, 5,6,7,8-tetrahydrofolic acid is consumed under control of ATIC.
- AICA ribonucleotide is consumed under control of ADSL, APRT, ATIC.
- 5-aminoimidazole-4-carboxamide is consumed under control of APRT.
- purine-6-thiol is consumed under control of AOX1, HPRT1, XDH; TPMT [PMID 8316220, 8561894, 9177237, 10331075, 13981612, 15788214 and 3 more].
- 9-(5-phosphoribofuranosyl)-6-mercaptopurine is consumed under control of IMPDH1, TPMT.
- 2',3'-cyclic GMP is consumed under control of PDE10A.
- Each of 5-amino-1-(5-phospho-D-ribosyl)imidazole-4-carboxylic acid, 5-amino-1-(5-phospho-D-ribosyl)imidazole is consumed under control of PAICS.
- dGDP is consumed under control of GUK1, NME6, RRM1, RRM2.
- 2'-deoxyinosine is consumed under control of ADA; PNP [PMID 1384322, 2104852, 3029074, 6087295, 6771276, 9305963 and 2 more].
- 5-phospho-beta-D-ribosylamine is consumed under control of GART, PPAT.
- Each of 6-methylthioinosine, 6-Methylthiopurine 5'-monophosphate ribonucleotide is consumed under control of ADK.
- D-ribofuranose 5-phosphate is consumed under control of PRPS1L1.
- tioguanine is consumed under control of HPRT1.
- 5'-Phosphoribosyl-N-formylglycinamide is used to produce 2-formamido-N(1)-(5-phospho-D-ribosyl)acetamidine, L-glutamic acid.
- water is used to produce adenosine 5'-monophosphate [PMID 8955160, 9676430]; ADP, GDP, guanosine 5'-monophosphate, phosphate(3-), phosphoric acid.
- S-adenosyl-L-methionine is used to produce S-adenosyl-L-homocysteine [PMID 1528988, 1594447, 1847521, 1965190, 2001229, 2403362 and 29 more]; 6-Methylthiopurine 5'-monophosphate ribonucleotide, 6-methylthioinosine, 6-methylthiopurine.
- ATP is used to produce 5-O-phosphono-alpha-D-ribofuranosyl diphosphate, ADP, GTP, adenosine 5'-monophosphate, diphosphate(4-), phosphoric acid; 3',5'-cyclic AMP [PMID 6285339, 7814360, 12724328, 12834807, 14734786, 15521361].
- glycine is used to produce N(1)-(5-phospho-D-ribosyl)glycinamide.
- 10-formyltetrahydrofolic acid is used to produce 5'-Phosphoribosyl-N-formylglycinamide, 5,6,7,8-tetrahydrofolic acid, 5-formamido-1-(5-phospho-D-ribosyl)imidazole-4-carboxamide.
- 5'-xanthylic acid is used to produce 5-O-phosphono-alpha-D-ribofuranosyl diphosphate, 9H-xanthine, adenosine 5'-monophosphate, guanosine 5'-monophosphate, xanthosine.
- Each of P(1),P(4)-bis(5'-guanosyl) tetraphosphate, 2',3'-cyclic GMP is used to produce guanosine 5'-monophosphate.
- N(6)-(1,2-dicarboxyethyl)-AMP is used to produce IMP, L-aspartic acid, adenosine 5'-monophosphate, fumaric acid.
- GTP is used to produce 2',3'-cyclic GMP, ATP, guanosine 5'-monophosphate, phosphate(3-); GDP [PMID 8774883, 11604548, 15780592, 17097148, 17604717, 18466115 and 2 more].
- L-glutamic acid is used to produce 5-O-phosphono-alpha-D-ribofuranosyl diphosphate, L-glutamine.
- adenosine 5'-monophosphate is used to produce 5-O-phosphono-alpha-D-ribofuranosyl diphosphate, ATP, D-ribofuranose 5-phosphate, IMP, N(6)-(1,2-dicarboxyethyl)-AMP, ammonia, water; adenine [PMID 692402, 6778226]; ADP [PMID 195572, 8843353, 9434148, 11485571].
- ITP is used to produce ATP, IDP, IMP.
- ammonia is used to produce 2'-deoxyadenosine, adenosine 5'-monophosphate, guanosine 5'-monophosphate.
- dADP is used to produce 2'-deoxyadenosine 5'-monophosphate, ATP, dATP.
- 2'-deoxyguanosine 5'-monophosphate is used to produce 2'-deoxyguanosine, ATP, dGDP.
- guanine is used to produce ammonia, guanosine 5'-monophosphate; 2'-deoxyguanosine, guanosine [PMID 2104852, 3029074, 6087295, 6771276, 9305963]; 9H-xanthine [PMID 10075721, 19470646].
- dATP is used to produce ATP, dADP.
- alpha-D-ribose 1-phosphate is used to produce adenosine, guanosine, inosine, xanthosine.
- adenosine is used to produce ammonia [PMID 15926889, 20147294]; alpha-D-ribose 1-phosphate; adenine [PMID 6087295, 9305963]; inosine [PMID 3182793, 12381379, 15016824, 15926889, 20147294].
- adenine is used to produce adenosine 5'-monophosphate [PMID 692402, 6778226, 14674717, 15196008]; 2'-deoxyadenosine, adenosine [PMID 6087295, 9305963].
- guanosine is used to produce guanine [PMID 2104852, 3029074, 6087295, 6771276, 9305963]; alpha-D-ribose 1-phosphate.
- ADP is used to produce ATP, guanosine 5'-monophosphate; adenosine 5'-monophosphate [PMID 195572, 8843353, 8955160, 9434148, 9676430, 11278936 and 1 more].
- ADP-D-ribose is used to produce D-ribofuranose 5-phosphate, adenosine 5'-monophosphate.
- Each of L-aspartic acid, fumaric acid is used to produce N(6)-(1,2-dicarboxyethyl)-AMP, SAICAR.
- 5-O-phosphono-alpha-D-ribofuranosyl diphosphate is used to produce 5'-xanthylic acid, 5-phospho-beta-D-ribosylamine, 6-Thioguanosine monophosphate, 9-(5-phosphoribofuranosyl)-6-mercaptopurine, AICA ribonucleotide, ATP, D-ribofuranose 5-phosphate, IMP, L-glutamic acid, adenosine 5'-monophosphate, guanosine 5'-monophosphate.
- Thioxanthine monophosphate is used to produce 6-Thioguanosine monophosphate, adenosine 5'-monophosphate.
- 2'-deoxyguanosine is used to produce 2'-deoxyguanosine 5'-monophosphate, 2-deoxy-D-ribofuranose 1-phosphate; guanine [PMID 2104852, 3029074, 6087295, 6771276, 9305963].
- IMP is used to produce 5'-xanthylic acid, 5-O-phosphono-alpha-D-ribofuranosyl diphosphate, 5-formamido-1-(5-phospho-D-ribosyl)imidazole-4-carboxamide, N(6)-(1,2-dicarboxyethyl)-AMP, adenosine 5'-monophosphate, guanosine 5'-monophosphate, hypoxanthine, inosine.
- 2'-deoxyadenosine is used to produce 2'-deoxyadenosine 5'-monophosphate, 2-deoxy-D-ribofuranose 1-phosphate, ammonia; adenine [PMID 6087295, 9305963]; 2'-deoxyinosine [PMID 3182793, 12381379, 15016824].
- guanosine 5'-monophosphate is used to produce 5-O-phosphono-alpha-D-ribofuranosyl diphosphate, ADP, GDP, IMP, ammonia, guanine, guanosine.
- hypoxanthine is used to produce hydrogen peroxide [PMID 1643670, 3010873, 8343533, 8670112, 11993848, 17301077 and 3 more]; IMP; 2'-deoxyinosine, inosine [PMID 2104852, 3029074, 6087295, 6771276, 9305963, 14706628]; 9H-xanthine [PMID 1643670, 2713424, 3010873, 8248161, 8343533, 8670112 and 5 more].
- 3',5'-cyclic AMP is used to produce adenosine 5'-monophosphate.
- GDP is used to produce ADP, ATP, guanosine 5'-monophosphate; GTP [PMID 9853756, 11752597, 17084085].
- inosine is used to produce alpha-D-ribose 1-phosphate; hypoxanthine [PMID 2104852, 3029074, 6087295, 6771276, 9305963, 14706628].
- 9H-xanthine is used to produce 5'-xanthylic acid; 7,9-dihydro-1H-purine-2,6,8(3H)-trione [PMID 1643670, 8343533, 8670112, 11246119, 12632927, 12637268 and 5 more]; xanthosine [PMID 6087295, 9305963].
- 2'-deoxyadenosine 5'-monophosphate is used to produce 2'-deoxyadenosine, dADP.
- IDP is used to produce IMP, ITP.
- L-glutamine is used to produce 2-formamido-N(1)-(5-phospho-D-ribosyl)acetamidine, 5-phospho-beta-D-ribosylamine, 6-Thioguanosine monophosphate, L-glutamic acid; adenosine 5'-monophosphate [PMID 911815, 1874447, 1998498, 2176490, 2564390, 2785919 and 25 more].
- xanthosine is used to produce alpha-D-ribose 1-phosphate; 9H-xanthine [PMID 6087295, 9305963].
- SAICAR is used to produce 5-amino-1-(5-phospho-D-ribosyl)imidazole-4-carboxylic acid, AICA ribonucleotide, ATP, L-aspartic acid, fumaric acid.
- N(1)-(5-phospho-D-ribosyl)glycinamide is used to produce 5'-Phosphoribosyl-N-formylglycinamide, 5,6,7,8-tetrahydrofolic acid.
- phosphate(3-) is used to produce dATP.
- 5-formamido-1-(5-phospho-D-ribosyl)imidazole-4-carboxamide is used to produce 10-formyltetrahydrofolic acid, AICA ribonucleotide, IMP.
- AICA ribonucleotide is used to produce 5,6,7,8-tetrahydrofolic acid, 5-O-phosphono-alpha-D-ribofuranosyl diphosphate, 5-aminoimidazole-4-carboxamide, 5-formamido-1-(5-phospho-D-ribosyl)imidazole-4-carboxamide, SAICAR.
- 2-formamido-N(1)-(5-phospho-D-ribosyl)acetamidine is used to produce 5-amino-1-(5-phospho-D-ribosyl)imidazole.
- 5-aminoimidazole-4-carboxamide is used to produce AICA ribonucleotide.
- 5,6,7,8-tetrahydrofolic acid is used to produce 10-formyltetrahydrofolic acid, AICA ribonucleotide.
- purine-6-thiol is used to produce 6-Thiourate, 8-Hydroxythioguanine, 9-(5-phosphoribofuranosyl)-6-mercaptopurine, S-adenosyl-L-homocysteine; 6-methylthiopurine [PMID 10331075, 13981612, 15788214, 16267626, 24734162].
- 9-(5-phosphoribofuranosyl)-6-mercaptopurine is used to produce 6-Methylthiopurine 5'-monophosphate ribonucleotide, S-adenosyl-L-homocysteine, Thioxanthine monophosphate.
- 5-amino-1-(5-phospho-D-ribosyl)imidazole-4-carboxylic acid is used to produce 5-amino-1-(5-phospho-D-ribosyl)imidazole, SAICAR.
- 2-deoxy-D-ribofuranose 1-phosphate is used to produce 2'-deoxyadenosine, 2'-deoxyguanosine, 2'-deoxyinosine.
- 5-amino-1-(5-phospho-D-ribosyl)imidazole is used to produce 5-amino-1-(5-phospho-D-ribosyl)imidazole-4-carboxylic acid.
- dGDP is used to produce 2'-deoxyguanosine 5'-monophosphate, ATP, dGTP.
- 2'-deoxyinosine is used to produce 2'-deoxyadenosine, 2-deoxy-D-ribofuranose 1-phosphate; hypoxanthine [PMID 2104852, 3029074, 6087295, 6771276, 9305963, 14706628].
- 5-phospho-beta-D-ribosylamine is used to produce 5-O-phosphono-alpha-D-ribofuranosyl diphosphate, L-glutamine, N(1)-(5-phospho-D-ribosyl)glycinamide.
- 6-methylthioinosine is used to produce 6-Methylthiopurine 5'-monophosphate ribonucleotide, ATP.
- D-ribofuranose 5-phosphate is used to produce 5-O-phosphono-alpha-D-ribofuranosyl diphosphate, adenosine 5'-monophosphate.
- 6-Methylthiopurine 5'-monophosphate ribonucleotide is used to produce 6-methylthioinosine.
- 6-Thioguanosine monophosphate is used to produce S-adenosyl-L-homocysteine.
- tioguanine is used to produce 6-Thioguanosine monophosphate.
- ADA controls production of 2'-deoxyadenosine, ammonia; inosine [PMID 3182793, 6947796, 12381379, 15016824, 16221767]; 2'-deoxyinosine [PMID 3182793, 6947796, 12381379, 15016824].
- ADCY2 controls production of 3',5'-cyclic AMP [PMID 7814360, 12834807, 14734786]; diphosphate(4-).
- ADK controls production of 6-Methylthiopurine 5'-monophosphate ribonucleotide, 6-methylthioinosine.
- ADSL controls production of AICA ribonucleotide, N(6)-(1,2-dicarboxyethyl)-AMP, SAICAR, fumaric acid; adenosine 5'-monophosphate [PMID 1302001, 2004782].
- Each of ADSS1, ADSS2 controls production of IMP, L-aspartic acid, N(6)-(1,2-dicarboxyethyl)-AMP.
- AK1 controls production of 2'-deoxyadenosine 5'-monophosphate, ADP, dADP.
- AMPD1 controls production of IMP, adenosine 5'-monophosphate, ammonia.
- AOX1 controls production of 8-Hydroxythioguanine.
- APRT controls production of adenosine 5'-monophosphate [PMID 14674717, 15196008]; 5-O-phosphono-alpha-D-ribofuranosyl diphosphate, 5-aminoimidazole-4-carboxamide, AICA ribonucleotide, adenine, guanine, guanosine 5'-monophosphate.
- ATAD1 controls production of ADP, phosphoric acid.
- ATIC controls production of 10-formyltetrahydrofolic acid, 5,6,7,8-tetrahydrofolic acid, 5-formamido-1-(5-phospho-D-ribosyl)imidazole-4-carboxamide, AICA ribonucleotide, IMP.
- DGUOK controls production of 2'-deoxyguanosine, 2'-deoxyguanosine 5'-monophosphate.
- ENTPD5 controls production of ADP, dATP, guanosine 5'-monophosphate, water; adenosine 5'-monophosphate [PMID 8955160, 9676430].
- ENTPD8 controls production of GDP, IDP, IMP, phosphate(3-).
- GART controls production of 5'-Phosphoribosyl-N-formylglycinamide, 5,6,7,8-tetrahydrofolic acid, 5-amino-1-(5-phospho-D-ribosyl)imidazole, N(1)-(5-phospho-D-ribosyl)glycinamide.
- GDA controls production of ammonia; 9H-xanthine [PMID 2372926, 3966794, 10075721, 19470646].
- GMPR controls production of IMP, ammonia, guanosine 5'-monophosphate.
- GMPS controls production of adenosine 5'-monophosphate [PMID 4073493]; 6-Thioguanosine monophosphate, guanosine 5'-monophosphate.
- GNAS controls production of 3',5'-cyclic AMP [PMID 11895442, 12724320, 15598656]; diphosphate(4-).
- Each of GUCY1A2, GUCY1B1 controls production of 2',3'-cyclic GMP.
- GUK1 controls production of 2'-deoxyguanosine 5'-monophosphate, ADP, GDP, dGDP, guanosine 5'-monophosphate.
- HPRT1 controls production of 5'-xanthylic acid, 5-O-phosphono-alpha-D-ribofuranosyl diphosphate, 6-Thioguanosine monophosphate, 9-(5-phosphoribofuranosyl)-6-mercaptopurine, 9H-xanthine, IMP, guanine, guanosine 5'-monophosphate, hypoxanthine.
- IMPDH1 controls production of 5'-xanthylic acid, Thioxanthine monophosphate.
- ITPA controls production of IMP, guanosine 5'-monophosphate.
- NME6 controls production of ADP, ATP, GDP, GTP, IDP, ITP, dADP, dATP, dGTP.
- NT5C2 controls production of 2'-deoxyadenosine 5'-monophosphate, 2'-deoxyguanosine 5'-monophosphate; guanosine [PMID 2157703, 2848805, 8450671, 10681516, 10766785, 11083867 and 2 more]; 2'-deoxyguanosine [PMID 2157703, 2848805, 10681516, 10766785, 10899995, 11083867 and 2 more]; 2'-deoxyadenosine [PMID 8450671]; inosine [PMID 1383219, 2157703, 2159925, 2549385, 2848805, 10681516 and 7 more]; xanthosine [PMID 2848805, 15699053].
- Each of NUDT2, PDE10A controls production of guanosine 5'-monophosphate.
- NUDT5 controls production of adenosine 5'-monophosphate [PMID 10567213, 10722730, 12717453]; D-ribofuranose 5-phosphate.
- PAICS controls production of 5-amino-1-(5-phospho-D-ribosyl)imidazole, 5-amino-1-(5-phospho-D-ribosyl)imidazole-4-carboxylic acid, L-aspartic acid, SAICAR.
- PDE4D controls production of adenosine 5'-monophosphate [PMID 8884271, 9210593, 9419816, 10725373, 10872825, 10906126 and 13 more].
- PFAS controls production of 2-formamido-N(1)-(5-phospho-D-ribosyl)acetamidine, L-glutamic acid.
- PNP controls production of guanine [PMID 114517, 2104852, 3029074, 6087295, 6771276, 9305963 and 1 more]; 2-deoxy-D-ribofuranose 1-phosphate, alpha-D-ribose 1-phosphate; 2'-deoxyadenosine, 2'-deoxyguanosine, adenine, adenosine, guanosine, xanthosine [PMID 6087295, 9305963]; hypoxanthine [PMID 114517, 2104852, 3029074, 6087295, 6771276, 9305963 and 2 more]; 2'-deoxyinosine, inosine [PMID 6087295, 9305963, 14706628]; 9H-xanthine [PMID 6087295, 9305963, 12180982].
- PPAT controls production of 5-O-phosphono-alpha-D-ribofuranosyl diphosphate, 5-phospho-beta-D-ribosylamine, L-glutamic acid, L-glutamine.
- PRPS1L1 controls production of 5-O-phosphono-alpha-D-ribofuranosyl diphosphate, ATP, D-ribofuranose 5-phosphate, adenosine 5'-monophosphate.
- Each of RRM1, RRM2 controls production of dADP, dGDP.
- TPMT controls production of 6-Methylthiopurine 5'-monophosphate ribonucleotide, 6-methylthioinosine, S-adenosyl-L-homocysteine; 6-methylthiopurine [PMID 657528, 2585022, 2758725, 4304985, 10331075, 11479220 and 8 more].
- XDH controls production of hydrogen peroxide [PMID 6094556, 8670112, 12637268, 17301077, 18538891, 18538892 and 1 more]; 9H-xanthine [PMID 2610112, 8670112, 17301077, 18538891, 18538892, 23203137]; 7,9-dihydro-1H-purine-2,6,8(3H)-trione [PMID 6094556, 8670112, 9091892, 12637268, 17301077, 19158351 and 2 more]; 6-Thiourate [PMID 8670112, 17301077, 24824603, 33929082].
- Each of 5'-Phosphoribosyl-N-formylglycinamide, Thioxanthine monophosphate reacts with L-glutamine.
- water reacts with ADP, ATP, GDP, GTP.
- S-adenosyl-L-methionine reacts with 6-Thioguanosine monophosphate, 9-(5-phosphoribofuranosyl)-6-mercaptopurine, purine-6-thiol.
- ATP reacts with D-ribofuranose 5-phosphate, GDP.
- glycine reacts with 5-phospho-beta-D-ribosylamine.
- 10-formyltetrahydrofolic acid reacts with AICA ribonucleotide, N(1)-(5-phospho-D-ribosyl)glycinamide.
- 5'-xanthylic acid reacts with ammonia, diphosphate(4-).
- Each of N(6)-(1,2-dicarboxyethyl)-AMP, adenosine, guanosine, 2'-deoxyguanosine, inosine, xanthosine reacts with phosphate(3-).
- Each of GTP, ITP, 2'-deoxyguanosine 5'-monophosphate, dATP reacts with ADP.
- L-glutamic acid reacts with 5-phospho-beta-D-ribosylamine, diphosphate(4-).
- adenosine 5'-monophosphate reacts with 5-O-phosphono-alpha-D-ribofuranosyl diphosphate, diphosphate(4-), fumaric acid, phosphoric acid.
- ammonia reacts with 2'-deoxyinosine, IMP.
- dADP reacts with ADP, phosphate(3-).
- guanine reacts with 2-deoxy-D-ribofuranose 1-phosphate, 5-O-phosphono-alpha-D-ribofuranosyl diphosphate, alpha-D-ribose 1-phosphate.
- alpha-D-ribose 1-phosphate reacts with 9H-xanthine, adenine, hypoxanthine.
- carbon dioxide reacts with 5-amino-1-(5-phospho-D-ribosyl)imidazole.
- adenine reacts with 2-deoxy-D-ribofuranose 1-phosphate, 5-O-phosphono-alpha-D-ribofuranosyl diphosphate.
- ADP reacts with 6-methylthioinosine, GDP, SAICAR, dGDP.
- L-aspartic acid reacts with 5-amino-1-(5-phospho-D-ribosyl)imidazole-4-carboxylic acid, IMP.
- 5-O-phosphono-alpha-D-ribofuranosyl diphosphate reacts with 5-aminoimidazole-4-carboxamide, 9H-xanthine, L-glutamine, hypoxanthine, purine-6-thiol, tioguanine.
- Each of IMP, guanosine 5'-monophosphate reacts with diphosphate(4-).
- 2'-deoxyadenosine reacts with phosphate(3-), phosphoric acid.
- hypoxanthine reacts with 2-deoxy-D-ribofuranose 1-phosphate.
- fumaric acid reacts with AICA ribonucleotide.
- SAICAR reacts with phosphoric acid.
- diphosphate(4-) reacts with 5-phospho-beta-D-ribosylamine, AICA ribonucleotide.
- phosphate(3-) reacts with 2'-deoxyinosine.
- 5-formamido-1-(5-phospho-D-ribosyl)imidazole-4-carboxamide reacts with 5,6,7,8-tetrahydrofolic acid.
- SLC28A2 controls transport of the chemical purine-6-thiol; sodium(1+) [PMID 9435697, 9647364, 10455109, 16265592, 16530731, 17412768 and 4 more].
- SLC28A3 controls transport of the chemical purine-6-thiol; sodium(1+) [PMID 9647364, 11032837, 16265592, 16530731, 17412768, 17996297 and 3 more].
- SLC29A1 controls transport of the chemical purine-6-thiol, sodium(1+).
- SLC29A2 controls transport of the chemical purine-6-thiol.
- Found in complexes with one another: GUCY1A2, GUCY1B1 [PMID 1683630, 2466984, 14681455, 23505436].
- Found in complexes with one another: RRM1, RRM2 [PMID 14681455, 18997010, 24600515].

Genes (49): ADA, ADCY2, ADK, ADSL, ADSS1, ADSS2, AK1, AMPD1, AOX1, APRT, ATAD1, ATIC, DGUOK, ENTPD5, ENTPD8, GART, GDA, GMPR, GMPS, GNAS, GUCY1A2, GUCY1B1, GUK1, HPRT1, IMPDH1, ITPA, NME6, NT5C2, NUDT2, NUDT5, PAICS, PDE10A, PDE4D, PFAS, PNP, PPAT, PRKAR1A, PRKAR1B, PRKAR2A, PRKAR2B, PRPS1L1, RRM1, RRM2, SLC28A2, SLC28A3, SLC29A1, SLC29A2, TPMT, XDH
Small molecules (74): 10-formyltetrahydrofolic acid; 2',3'-cyclic GMP; 2'-deoxyadenosine; 2'-deoxyadenosine 5'-monophosphate; 2'-deoxyguanosine; 2'-deoxyguanosine 5'-monophosphate; 2'-deoxyinosine; 2-deoxy-D-ribofuranose 1-phosphate; 2-formamido-N(1)-(5-phospho-D-ribosyl)acetamidine; 3',5'-cyclic AMP; 5'-Phosphoribosyl-N-formylglycinamide; 5'-xanthylic acid; 5,6,7,8-tetrahydrofolic acid; 5-O-phosphono-alpha-D-ribofuranosyl diphosphate; 5-amino-1-(5-phospho-D-ribosyl)imidazole; 5-amino-1-(5-phospho-D-ribosyl)imidazole-4-carboxylic acid; 5-aminoimidazole-4-carboxamide; 5-formamido-1-(5-phospho-D-ribosyl)imidazole-4-carboxamide; 5-phospho-beta-D-ribosylamine; 6-Methylthiopurine 5'-monophosphate ribonucleotide; 6-Thioguanosine monophosphate; 6-Thiourate; 6-methylthioinosine; 6-methylthiopurine; 7,9-dihydro-1H-purine-2,6,8(3H)-trione; 8-Hydroxythioguanine; 9-(5-phosphoribofuranosyl)-6-mercaptopurine; 9H-xanthine; ADP; ADP-D-ribose; AICA ribonucleotide; ATP; D-ribofuranose 5-phosphate; GDP; GTP; IDP; IMP; ITP; L-aspartic acid; L-glutamic acid; L-glutamine; N(1)-(5-phospho-D-ribosyl)glycinamide; N(6)-(1,2-dicarboxyethyl)-AMP; P(1),P(4)-bis(5'-guanosyl) tetraphosphate; S-adenosyl-L-homocysteine; S-adenosyl-L-methionine; SAICAR; Thioxanthine monophosphate; adenine; adenosine; adenosine 5'-monophosphate; alpha-D-ribose 1-phosphate; ammonia; carbon dioxide; dADP; dATP; dGDP; dGTP; diphosphate(4-); fumaric acid; glycine; guanine; guanosine; guanosine 5'-monophosphate; hydrogen peroxide; hypoxanthine; inosine; phosphate(3-); phosphoric acid; purine-6-thiol; sodium(1+); tioguanine; water; xanthosine